Caption: a Polyhydroxybutyrate (PHB) synthesis pathway from glucose b Poly(3-HydroxyButyrate-co-3-HydroxyValerate) synthesis pathway from propionic acid. (Chemical structures taken from PubChem)
Paper: Algal bioplastics: current market trends and technical aspects. Neha Nanda, et al. Clean Technol Environ Policy. 2022 Jul 13 ;24(9):2659-2679. PMC9281343, F3
Pathway figure: Algal bioplastics: current market trends and technical aspects
